Left side:
- Lc4Cer [β-D-galactosyl-(1→3)-N-acetyl-β-D-glucosaminyl-(1→3)-β-D-galactosyl-(1→4)-β-D-glucosyl-(1↔1')-ceramide]: CHEBI:90800; formula C30H50N2O23R2, charge 0; SMILES *C(=O)N[C@@H](CO[C@@H]1O[C@H](CO)[C@@H](O[C@@H]2O[C@H](CO)[C@H](O)[C@H](O[C@@H]3O[C@H](CO)[C@@H](O)[C@H](O[C@@H]4O[C@H](CO)[C@H](O)[C@H](O)[C@H]4O)[C@H]3NC(C)=O)[C@H]2O)[C@H](O)[C@H]1O)[C@@H](*)O
- GDP-beta-L-fucose [GDP-β-L-fucose(2−)]: CHEBI:57273; formula C16H23N5O15P2, charge -2; SMILES C[C@@H]1O[C@H](OP(=O)([O-])OP(=O)([O-])OC[C@H]2O[C@@H](n3cnc4c(=O)[nH]c(N)nc43)[C@H](O)[C@@H]2O)[C@@H](O)[C@H](O)[C@@H]1O
Right side:
- a lactoside III(4)-a-Fuc-Lc4Cer [β-D-galactosyl-(1→3)-[α-L-fucosyl-(1→4)]-N-acetyl-β-D-glucosaminyl-(1→3)-β-D-galactosyl-(1→4)-β-D-glucosyl-(1↔1')-ceramide]: CHEBI:90811; formula C36H60N2O27R2, charge 0; SMILES *C(=O)N[C@@H](CO[C@@H]1O[C@H](CO)[C@@H](O[C@@H]2O[C@H](CO)[C@H](O)[C@H](O[C@@H]3O[C@H](CO)[C@@H](O[C@@H]4O[C@@H](C)[C@@H](O)[C@@H](O)[C@@H]4O)[C@H](O[C@@H]4O[C@H](CO)[C@H](O)[C@H](O)[C@H]4O)[C@H]3NC(C)=O)[C@H]2O)[C@H](O)[C@H]1O)[C@@H](*)O
- GDP [GDP(3−)]: CHEBI:58189; formula C10H12N5O11P2, charge -3; SMILES Nc1nc2c(ncn2[C@@H]2O[C@H](COP(=O)([O-])OP(=O)([O-])[O-])[C@@H](O)[C@H]2O)c(=O)[nH]1
- H(+) [hydron]: CHEBI:15378; formula H, charge 1; SMILES [H+]
Reaction SMILES (left to right): *C(=O)N[C@@H](CO[C@@H]1O[C@H](CO)[C@@H](O[C@@H]2O[C@H](CO)[C@H](O)[C@H](O[C@@H]3O[C@H](CO)[C@@H](O)[C@H](O[C@@H]4O[C@H](CO)[C@H](O)[C@H](O)[C@H]4O)[C@H]3NC(C)=O)[C@H]2O)[C@H](O)[C@H]1O)[C@@H](*)O.C[C@@H]1O[C@H](OP(=O)([O-])OP(=O)([O-])OC[C@H]2O[C@@H](N3/C=N\C4=C3N=C(N)NC4=O)[C@H](O)[C@@H]2O)[C@@H](O)[C@H](O)[C@@H]1O>>*C(=O)N[C@@H](CO[C@@H]1O[C@H](CO)[C@@H](O[C@@H]2O[C@H](CO)[C@H](O)[C@H](O[C@@H]3O[C@H](CO)[C@@H](O[C@@H]4O[C@@H](C)[C@@H](O)[C@@H](O)[C@@H]4O)[C@H](O[C@@H]4O[C@H](CO)[C@H](O)[C@H](O)[C@H]4O)[C@H]3NC(C)=O)[C@H]2O)[C@H](O)[C@H]1O)[C@@H](*)O.NC1=NC2=C(N=CN2[C@@H]2O[C@H](COP(=O)([O-])OP(=O)([O-])[O-])[C@@H](O)[C@H]2O)C(=O)N1.[H+]
Status: approved, chemically balanced.

Enzymes curated in Swiss-Prot (4 proteins, 4 organisms):
- Homo sapiens (Human): FUT3, 3-galactosyl-N-acetylglucosaminide 4-alpha-L-fucosyltransferase FUT3 (P21217; physiological direction left-to-right; experimental; PMID:7721776)
- Bos taurus (Bovine): FUT3, 3-galactosyl-N-acetylglucosaminide 4-alpha-L-fucosyltransferase FUT3 (Q11126; physiological direction left-to-right; by similarity)
- Pan troglodytes (Chimpanzee): FUT3, 3-galactosyl-N-acetylglucosaminide 4-alpha-L-fucosyltransferase FUT3 (O19058; physiological direction left-to-right; by similarity)
- Pongo pygmaeus (Bornean orangutan): FUT3, 3-galactosyl-N-acetylglucosaminide 4-alpha-L-fucosyltransferase FUT3 (Q8HYJ5; physiological direction left-to-right; by similarity)

Literature: PMID:7721776

These participants make up RHEA:48824: Lc4Cer + GDP-beta-L-fucose = a lactoside III(4)-a-Fuc-Lc4Cer + GDP + H(+)
Gene Ontology function: GO:0017060 3-galactosyl-N-acetylglucosaminide 4-alpha-L-fucosyltransferase activity
General form of 1 reaction(s):
- a beta-D-Gal-(1->3)-beta-D-GlcNAc-(1->3)-beta-D-Gal-(1->4)-beta-D-Glc-(1<->1')-Cer(d18:1(4E)) + GDP-beta-L-fucose = a III(4)-a-Fuc-Lc4Cer(d18:1(4E)) + GDP + H(+) (RHEA:48328)
